A drug

[Properties]
- Formula: C18H22N8O2
- Exact mass: 382.1866
- Mol weight: 382.42

[Efficacy]
- Antineoplastic, Phosphatidylinositol 3-kinase inhibitor, mTOR inhibitor

[Targets]
- PIK3CA
- MTOR

[Pathways of the targets]
- ErbB signaling pathway (hsa04012)
- mTOR signaling pathway (hsa04150)
- PI3K-Akt signaling pathway (hsa04151)

Name of this drug: Paxalisib (USAN/INN)
KEGG drug D11869

[Classification]
- Target-based classification of drugs > Protein kinases > Serine/threonine kinases > Other > MTOR
- Target-based classification of drugs > Enzymes > Transferases (EC2) > Phosphotransferase > PIK3CA

[Cross-references]
- CAS: 1382979-44-3
